A drug

## Efficacy
  Diagnostic aid (lung imaging)

Name of this drug: Albumin aggregated (USAN)
KEGG drug D02788

## Classification
  Anatomical Therapeutic Chemical (ATC) classification > B BLOOD AND BLOOD FORMING ORGANS > B05 BLOOD SUBSTITUTES AND PERFUSION SOLUTIONS > B05A BLOOD AND RELATED PRODUCTS > B05AA Blood substitutes and plasma protein fractions > B05AA01 Albumin

## Comment
  when combined with technetium Tc 99m
  ATC code: B05AA01
  Chemical structure group: DG00179
  Product (DG00179): D02792<US> D05424<JP>

## Cross-references
  PubChem: 17396946
